(5S,6E,8Z,11Z,13E,15R)-5-hydroperoxy-15-hydroxyicosa-6,8,11,13-tetraenoate (cpd47067) in ModelSEED biochemistry

formula C20H31O5, charge -1, mass 351.462; SMILES CCCCC[C@@H](O)/C=C/C=C\C/C=C\C=C\[C@H](CCCC(=O)[O-])OO; InChIKey AZHSPOPOMNJPFD-YLMOWEDUSA-M

MetaCyc CPD-22261

Formed in:
- O2 + (15R)-hydroxyeicosapentaenoate => (5S,6E,8Z,11Z,13E,15R)-5-hydroperoxy-15-hydroxyicosa-6,8,11,13-tetraenoate (rxn60456)
Consumed in:
- (5S,6E,8Z,11Z,13E,15R)-5-hydroperoxy-15-hydroxyicosa-6,8,11,13-tetraenoate => H2O + (7E,9E,11Z,13E,15R)-(5S,6S)-5,6-epoxyicosa-15-hydroxy-7,9,11,13-tetraenoate (rxn57889)